Reaction: all-trans-lycopene (MNXM1364638) = delta-Carotene (MNXM737154)
Mass and charge balanced.

The same reaction in each source database:
- KEGG: Lycopene <=> delta-Carotene
- MetaCyc: all-trans-lycopene => delta-carotene
- Rhea: all-trans-lycopene = delta-carotene
- ModelSEED: delta-Carotene = Lycopene
- ModelSEED: Lycopene = delta-Carotene

Names: carotenoid psi-end group lyase (decyclizing); R06963; lycopene epsilon-cyclase; RXN1F-147.d
EC numbers: 5.5.1.18 (lycopene epsilon-cyclase)
Source identifiers: KEGG R06963, MetaCyc RXN1F-147, Rhea 53124, ModelSEED rxn04772, ModelSEED rxn26503
MetaNetX MNXR145422
